A compound

## Properties
Formula: C16H17N3O5S
Exact mass: 363.0889
Mol weight: 363.39

This compound is Cefadroxil.
KEGG compound C06878

## Comment
Same as: D00257

## Cross-references
CAS: 50370-12-2
PubChem: 9095
PDB-CCD: A1APP[PDBj]
NIKKAJI: J3.187I
